EPB41L1: innate immunity interactions
Curated in InnateDB. Organism: Homo sapiens.

STARD13 interacts with EPB41L1 (physical association). two hybrid, PMID 14697242